Organism: Homo sapiens

Regulation collected from pathway and interaction resources:
AR (Androgen receptor) regulates transcription of [this gene product] [HTRIdb; PMID 20610535]
E2F4 (Transcription factor E2F4) regulates transcription of [this gene product] [HTRIdb; PMID 17531812]
FOXP3 (Forkhead box protein P3) regulates transcription of [this gene product] [HTRIdb; PMID 20554955]

Intercellular roles and location: intracellular

Target: FANK1
Identifier: Q8TC84
Protein name: Fibronectin type 3 and ankyrin repeat domains protein 1